# plc-1, Protein PLC-1 (Caenorhabditis elegans)

Lipid-related gene in the LIPID MAPS Proteome Database (LMP008044). Gene ID 181274. UniProt G5EFI8, G5EEJ6, G5EFI5.

Synonyms: CELE_F31B12.1
Catalytic Activity: 1-phosphatidyl-1D-myo-inositol 4,5- bisphosphate + H(2)O = 1D-myo-inositol 1,4,5-trisphosphate + diacylglycerol.
Similarity: Contains 1 C2 domain.
Similarity: Contains 1 PI-PLC X-box domain.
Similarity: Contains 1 PI-PLC Y-box domain.
Similarity: Contains C2 domain.
Similarity: Contains Cdomain.
Similarity: Contains PI-PLC X-box domain.
Similarity: Contains PI-PLC Y-box domain.
Similarity: Contains Ras-GEF domain.
GO function: calcium ion binding (IEA); guanyl-nucleotide exchange factor activity (IEA); phosphatidylinositol phospholipase C activity (IEA); signal transducer activity (IEA)
GO process: lipid catabolic process (IEA); small GTPase mediated signal transduction (IEA)
Domains: 1-phosphatidylinositol 4,5-bisphosphate phosphodiesterase epsilon-1; C2 domain; EF-hand domain pair; PLC-like phosphodiesterase, TIM beta/alpha-barrel domain; Phosphoinositide phospholipase C family; Phospholipase C, phosphatidylinositol-specific , X domain; Phospholipase C, phosphatidylinositol-specific, Y domain; Phospholipase C, phosphoinositol-specific, EF-hand-like; Ras guanine nucleotide exchange factor domain; Ras guanine-nucleotide exchange factors catalytic domain; Ras-association; Ubiquitin-related domain